a 3-oxohexacosanoyl-[acp domain within a fatty acid synthase] (cpd48490) in ModelSEED biochemistry

formula C40H74N3O10PR2S, charge 0; SMILES *[NH2+][C@@H](COP(=O)([O-])OCC(C)(C)[C@@H](O)C(=O)NCCC(=O)NCCSC(=O)CC(=O)CCCCCCCCCCCCCCCCCCCCCCC)C(*)=O

Synonyms: a 3-oxocerotoyl-[acp domain within a fatty acid synthase]; a 3-oxocerotoyl-[acp domain within a fatty acid synthase]]

MetaCyc 3-oxo-cerotoyl-TYPE-I-FAS-ACPs

Formed in:
- NADP + a (3R)-3-hydroxyhexacosanoyl-[acp domain within a fatty acid synthase] <=> NADPH + H+ + a 3-oxohexacosanoyl-[acp domain within a fatty acid synthase] (rxn57435)
- H+ + Malonyl-CoA + a lignoceroyl-[acp domain within a fatty acid synthase] <=> CoA + CO2 + a 3-oxohexacosanoyl-[acp domain within a fatty acid synthase] (rxn58058)